Reactions with no subsystem in Escherichia coli IHE3034
Subsystem of iECOK1_1307, a genome-scale metabolic model of Escherichia coli IHE3034. It holds 26 reactions and 29 genes.

reaction | equation | compartment | EC | gene rule | PMID
DKFPS2: 6 deoxy 5 ketofructose 1 phosphate synthase 2 (from fdp) | D-Fructose 1,6-bisphosphate + Methylglyoxal => 6-deoxy-5-ketofructose 1-phosphate + Glyceraldehyde 3-phosphate | cytosol | 2.2.1.11 | fbp2 | -
NTP7: Nucleoside-triphosphatase (UTP) | H2O + UTP => H+ + Phosphate + UDP | cytosol | 3.6.1.39, 3.6.1.5, 3.1.3.2, 3.6.1.15 | ntpd | -
DGUNC: Diguanylate cyclase | 2 GTP => Cyclic diguanosine monophosphate + 2 Diphosphate | cytosol | - | dgc6 or dgc1 or dgc2 or dgc7 or yedQ or dgc3 or dgc4 or dgc5 | -
ACOAD5: Acyl-CoA dehydrogenase (dodecanoyl-CoA) | Dodecanoyl-CoA (n-C12:0CoA) + NAD+ => Trans-Dodec-2-enoyl-CoA + H+ + NADH | cytosol | - | fadE | -
SBDH: L-sorbosone dehydrogenase | NADP+ + D-Sorbitol 6-phosphate => H+ + NADPH + Sorbose 1-phosphate | cytosol | - | sorE | -
ACNPLYS: N-Acetylneuraminate pyruvate-lyase | N-Acetyl-D-mannosamine + H2O + Phosphoenolpyruvate => N-Acetylneuraminate + Phosphate | cytosol | 2.5.1.56 | neuB | -
ACNMCT: CTP:N-acylneuraminate cytidylyltransferase | N-Acetylneuraminate + CTP => CMP-N-acetylneuraminate + Diphosphate | cytosol | 2.7.7.43 | neuA | -
ACOAD7: Acyl-CoA dehydrogenase (hexadecanoyl-CoA) | NAD+ + Palmitoyl-CoA (n-C16:0CoA) => H+ + Trans-Hexadec-2-enoyl-CoA + NADH | cytosol | - | fadE | -
NICRNS: Nicotinate D-ribonucleotide synthase (ATP) | ATP + Nicotinate D-ribonucleoside => ADP + H+ + Nicotinate D-ribonucleotide | cytosol | 2.7.1.173 | ECOK1_4410 or ECOK1_4413 | -
URFGTT | 2-Octaprenyl-6-methoxy-1,4-benzoquinone + S-Adenosyl-L-methionine => 2-Octaprenyl-3-methyl-6-methoxy-1,4-benzoquinone + S-Adenosyl-L-homocysteine + H+ | cytosol | 2.1.1.163, 2.1.1.201 | ubiE | -
ACOAD4: Acyl-CoA dehydrogenase (decanoyl-CoA) | Decanoyl-CoA (n-C10:0CoA) + NAD+ => Trans-Dec-2-enoyl-CoA + H+ + NADH | cytosol | 1.3.99.3 | fadE | -
AH6PI: Arabino-3-hexulose-6-P Isomerase | Arabino-3-hexulose-6-P => D-Fructose 6-phosphate | cytosol | - | hxlB | -
ACOAD2: Acyl-CoA dehydrogenase (hexanoyl-CoA) | H+ + Trans-Hex-2-enoyl-CoA + NADH => Hexanoyl-CoA (n-C6:0CoA) + NAD+ | cytosol | 1.3.1.44 | fadE | -
ACOAD3: Acyl-CoA dehydrogenase (octanoyl-CoA) | NAD+ + Octanoyl-CoA (n-C8:0CoA) => H+ + NADH + Trans-Oct-2-enoyl-CoA | cytosol | 1.3.99.3 | fadE | -
ACOAD6: Acyl-CoA dehydrogenase (tetradecanoyl-CoA) | NAD+ + Tetradecanoyl-CoA (n-C14:0CoA) => H+ + NADH + Trans-Tetradec-2-enoyl-CoA | cytosol | 1.3.99.3 | fadE | -
NMNHYD: Nicotinamide ribonucleotide phosphohydrolase | H2O + NMN => Phosphate + N Ribosylnicotinamide | cytosol | 3.1.3.5, 3.1.3.- | ECOK1_4410 or ECOK1_4413 | -
3HBCOAHL: 3-hydroxyisobutyryl-CoA hydrolase | (S)-3-Hydroxyisobutyryl-CoA + H2O => 3-Hydroxy-2-methylpropanoate + CoA + H+ | cytosol | 3.1.2.4 | ECOK1_4539 or ECOK1_4722 | -
DMALRED: (S)-Malate:(acceptor) oxidoreductase | FAD + L-Malate => FADH2 + Oxaloacetate | cytosol | 1.1.5.4 | mqo | -
AMMQT8_2: S-adenosylmethione:2-demethylmenaquinone methyltransferase | 2-Demethylmenaquinone 8 + S-Adenosyl-L-methionine => S-Adenosyl-L-homocysteine + H+ + Menaquinone 8 | cytosol | - | ubiE | -
PDHcr: Pyruvate dehydrogenase (dihydrolipoamide dehydrogenase) reversible | Dihydrolipoamide C8H17NOS2 + NAD+ => H+ + Lipoamide C8H15NOS2 + NADH | cytosol | 1.8.1.4 | lpdA | -
PPOR: Phenylpyruvate:oxygen oxidoreductase (hydroxylating,decarboxylating) | O2 + Phenylpyruvate => 2-Hydroxyphenylacetate + CO2 | cytosol | 1.13.11.27 | ECOK1_4723 | -
CELLBpts_1: Cellobiose transport via PEP:Pyr PTS | Cellobiose [extracellular space] + Phosphoenolpyruvate [cytosol] => 6-Phospho-beta-D-glucosyl-(1,4)-D-glucose [cytosol] + Pyruvate [periplasm] | several | - | ECOK1_1685 | -
HEPK2: LPS heptose kinase II (LPS core synthesis) | ATP + Heptosyl-phospho-heptosyl-heptosyl-kdo2-lipidA => ADP + H+ + Phospho-heptosyl-phospho-heptosyl-heptosyl-kdo2-lipidA | cytosol | - | rfaY | -
GLCTR2: Glucosyltransferase II (LPS core synthesis) | Galactosyl-glucosyl-inner core oligosaccharide lipid A + UDPglucose => Glucosyl-galactosyl-glucosyl-inner core oligosaccharide lipid A + H+ + UDP | cytosol | - | rfaI | -
GLCTR3: Glucosyltransferase III (LPS core synthesis) | Glucosyl-galactosyl-glucosyl-inner core oligosaccharide lipid A + UDPglucose => Glucosyl-glucosyl-galactosyl-glucosyl-inner core oligosaccharide lipid A + H+ + UDP | cytosol | - | rfaJ | -
DHACOAH: 2,3-dehydroadipyl-CoA hydratase | 2,3-dehydroadipyl-CoA + H2O => (3S)-3-Hydroxyadipyl-CoA | cytosol | 4.2.1.17 | fadB or fadJ | -

Genes: fbp2, ntpd, dgc6, dgc1, dgc2, dgc7, yedQ, dgc3, dgc4, dgc5, fadE, sorE, neuB, rfaJ, neuA, ECOK1_4410, ECOK1_4413, ubiE, hxlB, ECOK1_4539, ECOK1_4722, mqo, lpdA, ECOK1_4723, ECOK1_1685, rfaY, rfaI, fadB, fadJ